Srf-Myocd-Msx2 complex
Rattus norvegicus, CORUM

Msx1 or Msx2 formed a ternary complex with SRF and myocardin and inhibited the binding of SRF or SRF/myocardin to the CArG-box motif, resulting in inhibition of their transcription. Since Srf from rat was not available in the Uniprot database at the time of annotation, the orthologous mouse protein was used.

Functions: regulation of RNA biosynthetic process; regulation of transcription, DNA-templated
Purification: coimmunoprecipitation
Reference: PMID 17030628

Subunits (3):
- Msx2 (msh homeobox 2): Homeobox protein MSX-2
- Srf (serum response factor): Serum response factor
- Myocd (myocardin): Myocardin
